Protocadherin alpha-13 (gene PCDHA13, UniProt Q9Y5I0, HMDBP07890, locus 5q31); also called PCDH-alpha-13

Organism: Homo sapiens
Location: Cell membrane; Single-pass type I membrane protein
General function: Involved in calcium ion binding
Specific function: Potential calcium-dependent cell-adhesion protein. May be involved in the establishment and maintenance of specific neuronal connections in the brain
Domains: Cadherin (PF00028), Cadherin_2 (PF08266)

Associated metabolites:
Calcium

Gene Ontology:
Component: cell part; membrane; plasma membrane
Function: ion binding; cation binding; metal ion binding; binding; calcium ion binding
Process: cellular process; cell adhesion; cell-cell adhesion; homophilic cell adhesion

References:
PMID 15372022, PMID 10380929